gamma-glutamylcysteine synthetase (Glutamate--cysteine ligase, GSH1, UniProt P32477)

Organism: Saccharomyces cerevisiae S288C
EC: 6.3.2.2

Reactions catalysed:
L-Glutamic acid + L-Cysteine + Adenosine triphosphate => Adenosine diphosphate + Phosphate + Hydrogen Ion + γ-Glutamylcysteine